Atad1 (MGI:MGI:1915229)
GO-CAM causal activity model. Organism: Mus musculus.

Other statements:
- Atad1 (located in mitochondrion) [high throughput direct assay: PMID 18614015]